Reactions and enzymes of one metabolic pathway
- N-acetylgalactosaminide beta-1,3-galactosyltransferase (EC 2.4.1.122) [Homo sapiens C1GALT1; Mus musculus C1galt1]: UDP-alpha-D-galactose + N-acetyl-alpha-D-galactosaminyl-R = UDP + beta-D-galactosyl-(1->3)-N-acetyl-alpha-D-galactosaminyl-R
   note: natural substrates, protein
   ids: KEGG R05908; MetaCyc 2.4.1.122-RXN; BRENDA BR47531,BS355181
- procollagen galactosyltransferase (EC 2.4.1.50) [Homo sapiens COLGALT1, COLGALT2, PLOD3; Mus musculus Colgalt1, Colgalt2, Plod3]: UDPgalactose + procollagen 5-hydroxy-L-lysine = UDP + procollagen 5-(D-galactosyloxy)-L-lysine
   note: natural substrates, protein
   ids: KEGG R03380; BRENDA BS322825
- procollagen glucosyltransferase (EC 2.4.1.66) [Homo sapiens PLOD3; Mus musculus Plod3]: UDP-glucose + 5-(D-galactosyloxy)-L-lysine-procollagen = UDP + 1,2-D-glucosyl-5-D-(galactosyloxy)-L-lysine-procollagen
   note: natural substrates, protein
   ids: KEGG R04491; BRENDA BS353713
- polypeptide N-acetylgalactosaminyltransferase (EC 2.4.1.41) [Homo sapiens GALNT1, GALNT2, GALNT3, GALNT4, GALNT5, GALNT6, GALNT7, GALNT8, GALNT9, GALNT10, GALNT11, GALNT12; Mus musculus Galnt1, Galnt2, Galnt3, Galnt4, Galnt5, Galnt6, Galnt7, Galnt10, Galnt11, Galnt12, Galnt13, Galnt14]: UDP-N-acetyl-D-galactosamine + [Protein]-L-serine <=> UDP + Tn antigen
   note: natural substrates, generic, polymer, protein
   ids: KEGG R05907
- dolichyl-phosphate-mannose-protein mannosyltransferase (EC 2.4.1.109) [Homo sapiens POMT1, POMT2, TMEM260, TMTC1, TMTC2, TMTC3, TMTC4; Mus musculus Pomt1, Pomt2, Tmem260, Tmtc1, Tmtc2, Tmtc3, Tmtc4; Saccharomyces cerevisiae S288C PMT1, PMT2, PMT3, PMT4, PMT5, PMT6, PMT7]: Dolichyl phosphate D-mannose + [Protein]-L-serine <=> Dolichyl phosphate + alpha-D-Man-1-Ser/Thr
   note: natural substrates
   ids: KEGG R07620
- peptide-O-fucosyltransferase (EC 2.4.1.221) [Homo sapiens POFUT1, POFUT2, POFUT3, POFUT4; Mus musculus Pofut1, Pofut2, Pofut3, Pofut4; Arabidopsis thaliana SPY]: GDP-L-fucose + [Protein]-L-serine <=> GDP + alpha-L-Fuc-1-Ser/Thr
   note: natural substrates
   ids: KEGG R09295
- protein O-GlcNAc transferase (EC 2.4.1.255) [Homo sapiens EOGT, OGT; Mus musculus Eogt, Ogt; Arabidopsis thaliana SEC, SPY]: UDP-N-acetyl-D-glucosamine + [Protein]-L-serine <=> UDP + beta-D-GlcNAc-1-Ser/Thr
   note: natural substrates
   ids: KEGG R09304
- EGF-domain serine glucosyltransferase (EC 2.4.1.376) [Homo sapiens POGLUT1; Mus musculus Poglut1]: UDP-D-glucose + [Protein]-L-serine <=> UDP + beta-D-Glc-1-Ser
   note: natural substrates
   ids: KEGG R09315
- UDP-D-xylose:beta-D-glucoside alpha-1,3-D-xylosyltransferase (EC 2.4.2.42) [Homo sapiens GXYLT1, GXYLT2; Mus musculus Gxylt1, Gxylt2]: UDP-D-xylose + beta-D-Glc-1-Ser <=> UDP + alpha-D-Xyl-(1->3)-beta-D-Glc-1-Ser
   note: natural substrates
   ids: KEGG R09290
- O-fucosylpeptide 3-beta-N-acetylglucosaminyltransferase (EC 2.4.1.222) [Homo sapiens LFNG, MFNG, RFNG; Mus musculus Lfng, Mfng, Rfng]: UDP-N-acetyl-D-glucosamine + alpha-L-Fuc-1-Ser/Thr <=> UDP + beta-D-GlcNAc-(1->3)-alpha-L-Fuc-1-Ser/Thr
   note: natural substrates
   ids: KEGG R09296
- N-acetyllactosaminide alpha-2,3-sialyltransferase (EC 2.4.3.6) [Homo sapiens ST3GAL6, ST3GAL4, ST3GAL3; Mus musculus St3gal6, St3gal4, St3gal3]: CMP-N-acetylneuraminate + beta-D-Gal-(1->4)-beta-D-GlcNAc-(1->3)-alpha-L-Fuc-1-Ser/Thr <=> CMP + alpha-Neu5Ac-(2->3)-beta-D-Gal-(1->4)-beta-D-GlcNAc-(1->3)-alpha-L-Fuc-1-Ser/Thr
   note: natural substrates
   ids: KEGG R09297
- beta-galactoside alpha-(2,6)-sialyltransferase (EC 2.4.3.1) [Homo sapiens ST6GAL1, ST6GAL2; Mus musculus St6gal1, St6gal2]: CMP-N-acetylneuraminate + beta-D-Gal-(1->4)-beta-D-GlcNAc-(1->3)-alpha-L-Fuc-1-Ser/Thr <=> CMP + alpha-Neu5Ac-(2->6)-beta-D-Gal-(1->4)-beta-D-GlcNAc-(1->3)-alpha-L-Fuc-1-Ser/Thr
   note: natural substrates
   ids: KEGG R09298
-  (EC 2.4.1): UDP-D-galactose + beta-D-GlcNAc-(1->3)-alpha-L-Fuc-1-Ser/Thr <=> UDP + beta-D-Gal-(1->4)-beta-D-GlcNAc-(1->3)-alpha-L-Fuc-1-Ser/Thr
   note: natural substrates
   ids: KEGG R09299
-  (EC 2.4.1): GDP-D-mannose + alpha-D-Man-1-Ser/Thr <=> GDP + alpha-D-Man-(1->2)-alpha-D-Man-1-Ser/Thr
   note: natural substrates
   ids: KEGG R09300
-  (EC 2.4.1): GDP-D-mannose + alpha-D-Man-(1->2)-alpha-D-Man-1-Ser/Thr <=> GDP + alpha-D-Man-(1->2)-alpha-D-Man-(1->2)-alpha-D-Man-1-Ser/Thr
   note: natural substrates
   ids: KEGG R09301
-  (EC 2.4.1): GDP-D-mannose + alpha-D-Man-(1->2)-alpha-D-Man-(1->2)-alpha-D-Man-1-Ser/Thr <=> GDP + alpha-D-Man-(1->3)-alpha-D-Man-(1->2)-alpha-D-Man-(1->2)-alpha-D-Man-1-Ser/Thr
   note: natural substrates
   ids: KEGG R09302
-  (EC 2.4.1): GDP-D-mannose + alpha-D-Man-(1->3)-alpha-D-Man-(1->2)-alpha-D-Man-(1->2)-alpha-D-Man-1-Ser/Thr <=> GDP + alpha-D-Man-(1->3)-alpha-D-Man-(1->3)-alpha-D-Man-(1->2)-alpha-D-Man-(1->2)-alpha-D-Man-1-Ser/Thr
   note: natural substrates
   ids: KEGG R09303
-  (EC 2.4.1): UDP-D-glucose + alpha-L-Fuc-1-Ser/Thr <=> UDP + beta-D-Glc-(1->3)-alpha-L-Fuc-1-Ser/Thr
   note: natural substrates
   ids: KEGG R09316
Gene names in square brackets are Swiss-Prot proteins with that EC number.

Pathway: Other types of O-glycan biosynthesis (KEGG pathway; reactions matched in BKMS-react)